TMBIM4 (transmembrane BAX inhibitor motif containing 4)
Signalling relations curated in SPIKE. Organism: Homo sapiens.

- Interacts with: PEBP1 (Y2H) [PMID 17145710, 17353931]; MYCBP (Y2H) [PMID 17145710]; TMCO1 (Y2H) [PMID 17145710, 17353931]; SGPL1 (Y2H) [PMID 17145710, 17353931]; SMIM11 (Y2H) [PMID 17145710, 17353931]; NDUFB6 (Y2H) [PMID 17145710]; COX4I2 (IP) [PMID 17353931]; SLC27A4 (Y2H) [PMID 17145710, 17353931]; CCDC47 (Y2H) [PMID 17145710, 17353931]; DDOST (Y2H) [PMID 17145710, 17353931]; MFN1 (Y2H) [PMID 17145710]; TXN (Y2H) [PMID 17145710]; PSMB5 (Y2H) [PMID 17145710, 17353931]; CMTM6 (Y2H) [PMID 17145710, 17353931]; HNRNPL (Y2H) [PMID 17145710, 17353931]; RANGAP1 (Y2H) [PMID 17145710, 17353931]; EIF3L (Y2H) [PMID 17145710, 17353931]; HACD3 (Y2H) [PMID 17145710]; AMY1C (IP) [PMID 17353931]; COX4I1 (Y2H) [PMID 17145710, 17353931]; PRMT1 (Y2H) [PMID 17145710, 17353931]; MTX1 (Y2H) [PMID 17145710, 17353931]; PRPSAP1 (Y2H) [PMID 17145710, 17353931]; SURF4 (Y2H) [PMID 17145710]; PPIB (Y2H) [PMID 17145710, 17353931]
- Interacts with: RPL22 (Y2H) [PMID 17145710]; SSR4 (Y2H) [PMID 17145710, 17353931]; COX5A (Y2H) [PMID 17145710]; SCGB3A1 (IP) [PMID 17353931]; SUN2 (IP) [PMID 17353931]; RPN2 (Y2H) [PMID 17145710, 17353931]; DFFA (Y2H) [PMID 17145710, 17353931]; OTUD4 (Y2H) [PMID 17145710]; ORMDL1 (Y2H) [PMID 17145710]